DNA-PK
Xenopus laevis, Phospho.ELM

Substrates and sites (1):
- Q98TW0: S39 SQSSSSGTLSSLDTVPVQDLA; PMID 15509799
